A biochemical reaction

Equation
CMP-N-acetylneuraminate + G13054 <=> CMP + G05914

Pathways
  Other types of O-glycan biosynthesis (map00514)

Name of this reaction: CMP-N-acetylneuraminate:beta-D-galactosyl-(1->4)-N-acetyl-D-glucosaminyl-glycoprotein alpha-(2->3)-N-acetylneuraminyltransferase
KEGG reaction R09297

Enzymes
  2.4.99.11 Deleted entry (EC 2.4.3.6)

Orthologs
  N-acetyllactosaminide alpha-2,3-sialyltransferase (sialyltransferase 6) (ST3GAL3, K00781): human ST3GAL3
